raspberry ketone
Bos taurus, Comparative Toxicogenomics Database, MeSH C035522

Raspberry ketone metabolite binds to protein:
- ALB (PMID 28219012)
